EC 1.6.2.2: cytochrome-b5 reductase (BRENDA) (part 1 of 6)
Synonyms: b5 plusb5R, b5/b5R, B5R, cb5r, CBR1A, CBR1B, CyB5R, CYB5R3, Cyb5R4, cyt b5R protein, cytochrome b5 reductase, DIA1, diaphorase I, dihydronicotinamide adenine dinucleotide-cytochrome b5 reductase, NADH cytochrome b5 oxidoreductase, NADH cytochrome B5 reductase, NADH-cytochrome b5 reductase, NADH-cytochrome-b5 reductase, NADH-dependent cytochrome b5 reductase, NADH-ferricyanide reductase, NADH-ferricytochrome b5 oxidoreductase, NADH-ferricytochrome reductase, NADH:cytochrome b5 reductase, NADH:ferricytochrome b5 oxidoreductase, Ncb5or, P34/P32, P35, reduced nicotinamide adeninedinucleotide-cytochrome b5 reductase, reductase, cytochrome b5
KEGG pathways: Amino sugar and nucleotide sugar metabolism

Protein in Homo sapiens: studied in [Kitajima 1981, Rigby 1989, Palmieri 1990, Shirabe 1989, Murakami 1989, Takano 1987, Tauber 1985, Kitajima 1983, Badwey 1983, Yubisui 1980, Hultquist 1978, Ortiz de Montellano 1986, Hultquist 1971, Yubisui 1987, Fujimoto 1993, Kawano 1998, Bando 2004, Mokashi 2003, Bello 2003, Kurian 2004, Percy 2006b, Kurian 2006, Percy 2008b, Arikoglu 2009, Elahian 2012]; studied in [Rawa 2013, Hyun 2015, Ming 2015, Elahian 2014, Plitzko 2016, Xiao 2014, Samhan-Arias 2018, Szilagyi 2018]; deficiency leads to 2 different types of recessive congenital methemoglobinemia, in type 1 the soluble enzyme in erythrocytes is affected, in type 2 both soluble and membrane-bound isoforms are affected [Mota Vieira 1994]; different cancer cell lines [Barham 1996a]; CYB5R2 (Q6BCY4) [Baker 2005]; CYB5R3 (P00387) (sequence of natural mutant gene from a patient with recessive congenital methemoglobinemia; patients with recessive congenital methemoglobinemia) [Percy 2006a]; patients with type I recessive congenital methaemoglobinaemia [Percy 2005]; native and recombinant enzyme [Saulter 2005]; CYB5R3 (P00387) [Kedar 2008, Percy 2008a, Amdahl 2017, Rahaman 2015, Lund 2015]; CYB5R3 (P00387) (patients with recessive hereditary methemoglobinemia due to cytochrome b5 reductase deficiency) [Fermo 2008]; CYB5R4 (Q7L1T6) [Deng 2010, Zambo 2016, Benson 2019]
Reaction and mechanism in Homo sapiens: NADH + 2 ferricytochrome b5 = NAD+ + H+ + 2 ferrocytochrome b5 (reaction mechanism, overview) [Elahian 2012]
Natural substrates and products in Homo sapiens: 2 ferricytochrome b5 + NADH -> 2 ferrocytochrome b5 + NAD+ + H+ (soluble form of erythrocytes: reduction of methemoglobin) [Shirabe 1989, Hultquist 1971]; 2 ferricytochrome b5 + NADH -> 2 ferrocytochrome b5 + NAD+ + H+ (involved in metabolism of endogenous compounds such as steroids, drugs, carcinogens, environmental pollutants) [Ortiz de Montellano 1986]; 2 ferricytochrome b5 + NADH -> 2 ferrocytochrome b5 + NAD+ + H+ (enzyme participates in methemoglobin reduction in erythrocytes, in other tissues it plays a role in elongation and desaturation of fatty acids, P-450 mediated drug metabolism and cholesterol biosynthesis as part of the microsomal electron transfer system) [Fujimoto 1993]; 2 ferricytochrome b5 + NADH -> 2 ferrocytochrome b5 + NAD+ + H+ (involved in the synthesis of fatty acids and cholesterol, and in the oxidation of xenobiotics) [Bando 2004, Baker 2005, Kurian 2004]; methemoglobin + NADH -> hemoglobin + NAD+ (provides functional hemoglobin) [Bando 2004]; 2 ferricytochrome b5 + NADH -> 2 ferrocytochrome b5 + NAD+ + H+ (involved in the synthesis of fatty acids and cholesterol, and in the oxidation of xenobiotics, enzyme in presence of cytochrome b5 supports activity of CYP2E1) [Mokashi 2003]; 2 ferricytochrome b5 + NADH -> 2 ferrocytochrome b5 + NAD+ + H+ (involved in the synthesis of fatty acids and cholesterol, and in the oxidation of xenobiotics, participates in the regeneration of vitamin E and of ascorbate, maintains antioxidant levels and is therefore involved in the protection of membrane lipids from peroxidation, considered as a constitutive housekeeping enzyme) [Bello 2003]; benzamidoxime + NADH -> ? (in the presence of cytochrome b5) [Kurian 2004]; dapsone hydroxylamine + NADH -> ? (in the presence of cytochrome b5) [Kurian 2004]; sulfamethoxazole hydroxylamine + NADH -> ? (in the presence of cytochrome b5) [Kurian 2004]; 2 ferricytochrome b5 + NADH -> 2 ferrocytochrome b5 + NAD+ + H+ (recessive congenital methaemoglobinaemia, is caused by NADH-cytochrome b5 reductase deficiency. Two distinct clinical forms, types I and II, are recognized, both characterized by cyanosis from birth. In type II, the cyanosis is accompanied by neurological impairment and reduced life expectancy) [Percy 2008a]; 2 ferricytochrome b5 + NADH -> 2 ferrocytochrome b5 + NAD+ + H+ [Arikoglu 2009]; 2 ferricytochrome b5 + NADH -> 2 ferrocytochrome b5 + NAD+ + H+ (the electrostatic interactions between the lysyl residues (K42, K126, K163, and K164) in the enzyme and the carboxyl groups (E47, E48, E52, E60, and D64) of cytochrome b5 keep the proteins tightly complexed and are suitable for electron transfer, reaction mechanism, overview) [Elahian 2012]
Natural substrates and products in Homo sapiens: NADH + ferricytochrome b5 -> NAD+ + H+ + ferrocytochrome b5 [Rawa 2013, Hyun 2015, Amdahl 2017, Ming 2015, Elahian 2014, Plitzko 2016, Zambo 2016, Rahaman 2015, Lund 2015, Xiao 2014]
Substrates and products in Homo sapiens: 2 ferricytochrome b5 + NADH -> 2 ferrocytochrome b5 + NAD+ + H+ (specific for NADH as electron donor, artificial acceptors: ferricyanide, 2,6-dichlorphenolindophenol) [Kitajima 1981, Murakami 1989, Badwey 1983, Hultquist 1978]; 2 ferricytochrome b5 + NADH -> 2 ferrocytochrome b5 + NAD+ + H+ (additional acceptor: methemoglobin-ferrocyanide complex) [Kitajima 1981]; NADH + ferricytochrome b5 <=> NAD+ + H+ + ferrocytochrome b5 [Kitajima 1981, Shirabe 1989, Kitajima 1983, Hultquist 1978, Fujimoto 1993, Kawano 1998]; 2 ferricyanide + NADH -> 2 ferrocyanide + NAD+ + H+ [Tauber 1985, Kitajima 1983, Badwey 1983, Percy 2006a, Percy 2006b, Percy 2005, Fermo 2008]; 2 ferricytochrome b5 + NADH -> 2 ferrocytochrome b5 + NAD+ + H+ (additional electron donors: deamino-NADH, 3-acetylpyridine-NADH) [Badwey 1983]; 2 ferricytochrome b5 + NADH -> 2 ferrocytochrome b5 + NAD+ + H+ (artificial acceptors: p-benzoquinone, 5-hydroxy-1,4-naphthoquinone, nitroblue-tetrazolium) [Badwey 1983]; 2 ferricytochrome b5 + NADH -> 2 ferrocytochrome b5 + NAD+ + H+ (poor electron acceptors: methylene blue, ferricytochrome c, O2, oxidized glutathione, methemoglobin) [Hultquist 1978]; 2 ferricytochrome b5 + NADH -> 2 ferrocytochrome b5 + NAD+ + H+ (artificial electron acceptor in the presence of menadione: cytochrome c) [Barham 1996a]; NADH + ferricytochrome b5 <=> NAD+ + H+ + 2 ferrocytochrome b5 [Kawano 1998]; 2 ferricytochrome b5 + NADH -> 2 ferrocytochrome b5 + NAD+ + H+ [Bando 2004, Mokashi 2003, Baker 2005, Bello 2003, Kurian 2004, Percy 2006a, Percy 2006b, Deng 2010]; 2-[4-iodophenyl]-3-[4-nitrophenyl]-5-[2,4-disulfophenyl]-2H tetrazolium monosodium salt + NADH -> ? [Baker 2005]; lucigenin + NADH -> ? [Baker 2005]; NADPH + ferricytochrome b5 <=> NADP+ + H+ + ferrocytochrome b5 [Percy 2005]; ferricytochrome b5 + N-hydroxy-2-amino-1-methyl-6-phenylimidazol[4,5-b]pyridine -> ferrocytochrome b5 + ? (arylhydroxylamine carcinogen found in grilled meat) [Kurian 2006]; ferricytochrome b5 + N-hydroxy-4-aminobiphenyl -> ferrocytochrome b5 + ? (arylhydroxylamine carcinogen found in cigarette smoke) [Kurian 2006]; ferricytochrome b5 + 4-(5-(4-[amino(hydroxyamino)methyl]phenyl)-2-furyl)-N'-hydroxybenzenecarboximidamide -> ferrocytochrome b5 + ? (metabolite of DB289, an antimicrobial prodrug of furamidine) [Saulter 2005]; ferricytochrome b5 + 4-(5-(4-[amino(hydroxyamino)methyl]phenyl)-2-furyl)-N'-methoxybenzenecarboximidamide -> ferrocytochrome b5 + ? (metabolite of DB289, an antimicrobial prodrug of furamidine) [Saulter 2005]
Substrates and products in Homo sapiens: 2 ferricytochrome b5 + NADH -> 2 ferrocytochrome b5 + NAD+ + H+ (potassium ferricyanide, cytochrome b5, or NADH-2,6-dichlorophenol-indophenol can act as electron acceptors) [Elahian 2012]; NADH + ferricyanide -> NAD+ + H+ + ferrocyanide [Elahian 2014, Rahaman 2015]; NADH + oxidized 2,6-dichlorophenolindophenol -> NAD+ + H+ + reduced 2,6-dichlorophenolindophenol [Elahian 2014]; 2 ferricytochrome c + NADH + H+ -> 2 ferrocytochrome c + NAD+ [Samhan-Arias 2018]; NADH + H+ + 2 O2 -> ? [Samhan-Arias 2018]; 1,2-naphthoquinone + O2 + NADH + H+ -> ? [Szilagyi 2018]; 1,4-naphthoquinone + O2 + NADH + H+ -> ? [Szilagyi 2018]; 2 ferricytochrome b5 + NADPH + H+ -> 2 ferrocytochrome b5 + NADP+ + H+ [Szilagyi 2018]; 2-hydroxyestradiol + O2 + NADH + H+ -> ? [Szilagyi 2018]; 2-methyl-1,4-naphthoquinone + O2 + NADH + H+ -> ? [Szilagyi 2018]; 9,10-phenanthrenequinone + O2 + NADH + H+ -> ? [Szilagyi 2018]; nitrofurantoin + O2 + NADH + H+ -> ? [Szilagyi 2018]
Cofactors in Homo sapiens: FAD [Kitajima 1981, Yubisui 1980, Hultquist 1978, Mokashi 2003, Baker 2005, Bello 2003, Kurian 2004, Deng 2010, Rawa 2013, Ming 2015, Elahian 2014, Rahaman 2015]; NADH [Kitajima 1981, Rigby 1989, Palmieri 1990, Shirabe 1989, Murakami 1989, Takano 1987, Tauber 1985, Kitajima 1983, Badwey 1983, Yubisui 1980, Hultquist 1978, Ortiz de Montellano 1986, Hultquist 1971, Bando 2004, Mokashi 2003, Baker 2005, Bello 2003, Kurian 2004, Percy 2005, Deng 2010, Arikoglu 2009]; FAD (1 mol FAD per mol of recombinant enzyme) [Shirabe 1989]; FAD (1 mol FAD per mol enzyme) [Takano 1987]; NADPH (7-9% of NADH activity) [Tauber 1985]; FAD (non-covalently bound in a large cleft between the two major domains) [Bando 2004]; NADPH [Percy 2005]; FAD (cytochrome b5 reductase is composed of one FAD and one NADH binding domain linked by a hinge region) [Percy 2008a]; FAD (flavoprotein, the FAD domain has a large cleft in which the FAD prosthetic group is located. The N-terminus of the NADH domain plays a hinge-connecting role between the two domains, the FAD and the NADH domains) [Elahian 2012]; NADH (preferred electron donor for CyB5R, a D239T mutation will change this preference to one for NADPH. The NADH domain provides a suitable position for the NADH coenzyme. The N-terminus of the NADH domain plays a hinge-connecting role between the two domains, the FAD and the NADH domains) [Elahian 2012]; NAD+ (NAD+ and NADP+ bind with the nicotinamide ring in the active site) [Benson 2019]; NADP+ (NAD+ and NADP+ bind with the nicotinamide ring in the active site) [Benson 2019]; NADH (NADH is 5-10 times more active than NADPH in supporting redox cycling) [Szilagyi 2018]; NADPH (NADH is 5-10 times more active than NADPH in supporting redox cycling) [Szilagyi 2018]
Activators (+) in Homo sapiens: 9-Amino-1,2,3,4-tetrahydroacridine (activation) [Palmieri 1990]; spermine (activation) [Palmieri 1990]; Detergents (e.g. Triton X-100, activation) [Badwey 1983]
Inhibitors (-) in Homo sapiens: Acrynol [Kitajima 1981]; adenine nucleotides [Kitajima 1981]; ADP [Kitajima 1981]; Atebrin [Kitajima 1981]; N-ethylmaleimide [Kitajima 1981]; p-chloromercuribenzoate [Kitajima 1981]; benzyl alcohol (100 mM, 52% inhibition, reversible, may be due to changes in membrane fluidity) [Palmieri 1990]; hemin [Palmieri 1990]; Inositol hexaphosphate [Palmieri 1990]; Phytohemagglutinin [Palmieri 1990]; Wheat germ agglutinin [Palmieri 1990]; ADP (5 mM, 66% inhibition) [Badwey 1983]; dicoumarol (0.3 mM, 57% inhibition) [Badwey 1983]; N-ethylmaleimide (8 mM, 70% inhibition) [Badwey 1983]; p-chloromercuribenzoate (0.005 mM, complete inhibition) [Badwey 1983]; taurodeoxycholate (20 mM, 84% inhibition) [Badwey 1983]; Acrynol (0.1 mM, 88% inhibition) [Yubisui 1980]; Atebrin (0.1 mM, 44% inhibition) [Yubisui 1980]; Proflavin (0.1 mM, 98% inhibition) [Yubisui 1980]; K+ high ionic strength (reduction of cytochrome b5 or dichlorphenolindophenol) [Hultquist 1978]; Tris (reduction of cytochrome b5) [Hultquist 1978]; para-chloromercuribenzenesulfonate [Baker 2005]; high levels of H2O2 inhibit enzyme expression [Bello 2003]; (5Z)-5-[(9H-fluoren-3-yl)methylidene]-1-(4-methylphenyl)-2-sulfanylidenedihydropyrimidine-4,6(1H,5H)-dione (about 80% inhibition at 0.5 mM) [Rahaman 2015]; (5Z)-5-{[4-bromo-5-(morpholin-4-yl)furan-2-yl]methylidene}-1-(4-methylphenyl)-2-sulfanylidenedihydropyrimidine-4,6(1H,5H)-dione (about 5% inhibition at 0.5 mM) [Rahaman 2015]; 1-(2-fluorophenyl)-5-[(1-methyl-2,3-dihydro-1H-indol-3-yl)methyl]-2-sulfanylidenedihydropyrimidine-4,6(1H,5H)-dione (about 75% inhibition at 0.5 mM) [Rahaman 2015]; 2-methyl-6-[(phenylsulfanyl)methyl]-2,5-dihydropyrimidin-4(3H)-one (about 5% inhibition at 0.5 mM) [Rahaman 2015]; 4-({[(2S)-2,3-dihydro-1,3-benzoxazol-2-yl]sulfanyl}methyl)tetrahydropyrimidine-2,5-dione (about 45% inhibition at 0.5 mM) [Rahaman 2015]; 5-(prop-2-en-1-yl)-6-propyl-2-sulfanylidene-2,3-dihydropyrimidin-4(1H)-one (about 75% inhibition at 0.5 mM) [Rahaman 2015]; 6-(pentyloxy)-2-sulfanylidene-2,3-dihydropyrimidin-4(1H)-one (about 25% inhibition at 0.05 mM) [Rahaman 2015]; 6-([[(2R)-2,3-dihydro-1,3-benzoxazol-2-yl]sulfanyl]methyl)-2-sulfanylidene-2,3-dihydropyrimidin-4(1H)-one (complete inhibition at 0.05 mM) [Rahaman 2015]; 6-benzyl-2-sulfanylidene-2,3-dihydropyrimidin-4(1H)-one (about 3% inhibition at 0.5 mM) [Rahaman 2015]; 6-pentyl-2-sulfanylidene-2,3-dihydropyrimidin-4(1H)-one (about 25% inhibition at 0.5 mM) [Rahaman 2015]; 6-[(phenylsulfanyl)methyl]-2-sulfanylidene-2,3-dihydropyrimidin-4(1H)-one (complete inhibition at 0.05 mM) [Rahaman 2015]
Inhibitors (-) in Homo sapiens: 6-[(phenylsulfanyl)methyl]pyrimidine-2,4(1H,3H)-dione (about 50% inhibition at 0.5 mM) [Rahaman 2015]; 6-{[(2,6-dichlorophenyl)sulfanyl]methyl}-2-sulfanylidene-2,3-dihydropyrimidin-4(1H)-one (complete inhibition at 0.05 mM) [Rahaman 2015]; 6-{[(4-bromophenyl)sulfanyl]methyl}-2-sulfanylidene-2,3-dihydropyrimidin-4(1H)-one (about 10% inhibition at 0.05 mM) [Rahaman 2015]; 6-{[(4-methylphenyl)sulfanyl]methyl}-2-sulfanylidene-2,3-dihydropyrimidin-4(1H)-one (about 85% inhibition at 0.05 mM) [Rahaman 2015]; 6-{[(propan-2-yl)sulfanyl]methyl}-2-sulfanylidene-2,3-dihydropyrimidin-4(1H)-one (about 18% inhibition at 0.05 mM) [Rahaman 2015]; propylthiouracil (complete inhibition at 0.5 mM) [Rahaman 2015]
Ki in Homo sapiens: 0.08 mM for ADP [Kitajima 1981]
IC50 in Homo sapiens: 0.00914 mM for 6-([[(2R)-2,3-dihydro-1,3-benzoxazol-2-yl]sulfanyl]methyl)-2-sulfanylidene-2,3-dihydropyrimidin-4(1H)-one (at pH 7.5 and 37°C) [Rahaman 2015]; 0.0108 mM for 6-[(phenylsulfanyl)methyl]-2-sulfanylidene-2,3-dihydropyrimidin-4(1H)-one (at pH 7.5 and 37°C) [Rahaman 2015]; 0.2794 mM for propylthiouracil (at pH 7.5 and 37°C) [Rahaman 2015]
KM in Homo sapiens: 0.0006 mM for NADH (enzyme from erythrocyte membrane) [Kitajima 1981]; 0.02 mM for ferricytochrome b5 (enzyme from erythrocyte membrane) [Kitajima 1981]; 0.0008 mM for NADH [Shirabe 1989]; 0.00114 mM for cytochrome b5 [Shirabe 1989]; 0.0006-0.0007 mM for NADH (enzyme from erythrocyte and liver) [Kitajima 1983]; 0.02 mM for ferricytochrome b5 (enzyme from eythrocyte membrane) [Kitajima 1983]; 0.035 mM for ferricytochrome b5 (enzyme from liver microsome membrane, solubilized with Triton X-100) [Kitajima 1983]; 0.04 mM for ferricytochrome b5 (enzyme from eythrocyte cytosol) [Kitajima 1983]; 0.045 mM for ferricytochrome b5 (enzyme from liver microsome membrane, cathepsin D solubilized) [Kitajima 1983]; 0.0384 mM for ferricyanide [Badwey 1983]; 0.0478 mM for NADH [Badwey 1983]; 0.00016 mM for NADH (enzyme from erythrocyte) [Hultquist 1978]; 0.0006 mM for NADH (recombinant wild-type enzyme) [Fujimoto 1993]; 0.0023 mM for NADH (recombinant K110R mutant enzyme) [Fujimoto 1993]; 0.0066 mM for ferricytochrome b5 (recombinant wild-type enzyme) [Fujimoto 1993]; 0.0142 mM for ferricytochrome b5 (recombinant K110A mutant enzyme) [Fujimoto 1993]; 0.0167 mM for ferricytochrome b5 (recombinant K110R mutant enzyme) [Fujimoto 1993]; 0.0285 mM for ferricytochrome b5 (recombinant K110M mutant enzyme) [Fujimoto 1993]; 0.121 mM for NADH (recombinant K110A mutant enzyme) [Fujimoto 1993]; 0.672 mM for NADH (recombinant K110M mutant enzyme) [Fujimoto 1993]; 0.0362 mM for cytochrome b5 (L125A mutant enzyme) [Kawano 1998]; 0.042 mM for cytochrome b5 (L41A mutant enzyme) [Kawano 1998]; 0.36 mM for sulfamethoxazole hydroxylamine (pH 7.4) [Kurian 2004]; 0.36 mM for dapsone hydroxylamine (pH 7.4) [Kurian 2004]; 0.63 mM for benzamidoxime (pH 7.4) [Kurian 2004]; 0.004 mM for ferricytochrome b5 (wild-type, 25°C, pH 7.0) [Percy 2006a]; 0.006 mM for ferricyanide (mutant P275L, 25°C, pH 7.0) [Percy 2006a]; 0.006 mM for NADH (mutant P275L, cosubstrate ferricyanide, 25°C, pH 7.0) [Percy 2006a]; 0.007 mM for ferricyanide (wild-type, 25°C, pH 7.0) [Percy 2006a]; 0.012 mM for ferricytochrome b5 (mutant P275L, 25°C, pH 7.0) [Percy 2006a]; 2.623 mM for NADH (wild-type, cosubstrate ferricyanide, 25°C, pH 7.0) [Percy 2006a]; 0.006 mM for NADH (wild-type) [Percy 2006b]; 0.006 mM for ferricyanide (wild-type) [Percy 2006b]; 0.007 mM for ferricyanide (mutant G75S) [Percy 2006b]; 0.007 mM for ferricyanide (mutant V252M) [Percy 2006b]; 0.008 mM for ferricyanide (mutant G75S/V252M) [Percy 2006b]
KM in Homo sapiens: 0.009 mM for NADH (mutant G75S) [Percy 2006b]; 0.013 mM for ferricytochrome b5 (wild-type) [Percy 2006b]; 0.013 mM for ferricytochrome b5 (mutant V252M) [Percy 2006b]; 0.014 mM for ferricytochrome b5 (mutant G75S) [Percy 2006b]; 0.014 mM for ferricytochrome b5 (mutant G75S/V252M) [Percy 2006b]; 0.017 mM for NADH (mutant G75S/V252M) [Percy 2006b]; 0.052 mM for NADH (mutant V252M) [Percy 2006b]; 0.22 mM for N-Hydroxy-4-aminobiphenyl (pH 7.4) [Kurian 2006]; 0.25 mM for N-hydroxy-2-amino-1-methyl-6-phenylimidazol[4,5-b]pyridine (pH 7.4) [Kurian 2006]; 0.00029 mM for ferricytochrome c (soluble isoform, pH 7, 37°C) [Samhan-Arias 2018]; 0.00042 mM for ferricytochrome c (membrane-bound isoform, pH 7, 37°C) [Samhan-Arias 2018]; 0.0026 mM for 2-hydroxyestradiol (pH 7.8, 37°C) [Szilagyi 2018]; 0.0057 mM for 9,10-phenanthrenequinone (pH 7.8, 37°C) [Szilagyi 2018]; 0.0098 mM for 1,4-Naphthoquinone (pH 7.8, 37°C) [Szilagyi 2018]; 0.077 mM for 2-methyl-1,4-naphthoquinone (pH 7.8, 37°C) [Szilagyi 2018]; 0.27 mM for Nitrofurantoin (pH 7.8, 37°C) [Szilagyi 2018]
kcat in Homo sapiens: 500 s-1 for ferricyanide [Tauber 1985]; 98.3 s-1 for ferricyanide (enzyme from liver microsomes, protease solubilized) [Kitajima 1983]; 677 s-1 for ferricyanide (enzyme from erythrocyte membrane) [Kitajima 1983]; 700 s-1 for ferricyanide (enzyme from erythrocyte cytosol) [Kitajima 1983]; 827 s-1 for ferricyanide (enzyme from liver microsomes, detergent solubilized) [Kitajima 1983]; 21.3 s-1 for ferricytochrome b5 [Hultquist 1978]; 563 s-1 for ferricytochrome b5 (recombinant K110M mutant enzyme) [Fujimoto 1993]; 742 s-1 for ferricytochrome b5 (recombinant K110A mutant enzyme) [Fujimoto 1993]; 872 s-1 for ferricytochrome b5 (recombinant wild-type enzyme) [Fujimoto 1993]; 877 s-1 for ferricytochrome b5 (recombinant K110R mutant enzyme) [Fujimoto 1993]; 125 s-1 for ferricytochrome b5 (L41A mutant enzyme) [Kawano 1998]; 472 s-1 for ferricytochrome b5 (L125A mutant enzyme) [Kawano 1998]; 0.733 s-1 for NADH (wild-type, cosubstrate ferricyanide, 25°C, pH 7.0) [Percy 2006a]; 0.8 s-1 for NADH (mutant P275L, cosubstrate ferricyanide, 25°C, pH 7.0) [Percy 2006a]; 67 s-1 for ferricytochrome b5 (mutant P275L, 25°C, pH 7.0) [Percy 2006a]; 600 s-1 for ferricytochrome b5 (wild-type, 25°C, pH 7.0) [Percy 2006a]; 60 s-1 for ferricytochrome b5 (mutant G75S) [Percy 2006b]; 85 s-1 for ferricytochrome b5 (mutant G75S/V252M) [Percy 2006b]; 133 s-1 for ferricyanide (mutant G75S) [Percy 2006b]; 187 s-1 for ferricyanide (mutant G75S/V252M) [Percy 2006b]; 285 s-1 for ferricytochrome b5 (mutant V252M) [Percy 2006b]; 360 s-1 for ferricytochrome b5 (wild-type) [Percy 2006b]; 633 s-1 for ferricyanide (mutant V252M) [Percy 2006b]; 800 s-1 for ferricyanide (wild-type) [Percy 2006b]; 3 s-1 for NADPH (mutant E255-, pH 7.0) [Percy 2005]; 19 s-1 for NADPH (mutant G291D, pH 7.0) [Percy 2005]; 33 s-1 for NADPH (wild-type, pH 7.0) [Percy 2005]; 190 s-1 for NADPH (mutant D239G, pH 7.0) [Percy 2005]; 754 s-1 for NADH (wild-type, pH 7.0) [Percy 2005]; 754 s-1 for NADH (mutant D239G, pH 7.0) [Percy 2005]; 754 s-1 for NADH (mutant E255-, pH 7.0) [Percy 2005]; 754 s-1 for NADH (mutant G291D, pH 7.0) [Percy 2005]; 1.17 s-1 for O2 (membrane-bound isoform, pH 7, 37°C) [Samhan-Arias 2018]; 1.37 s-1 for O2 (soluble isoform, pH 7, 37°C) [Samhan-Arias 2018]; 0.003 s-1 for 2-hydroxyestradiol (pH 7.8, 37°C) [Szilagyi 2018]; 0.017 s-1 for Nitrofurantoin (pH 7.8, 37°C) [Szilagyi 2018]; 0.058 s-1 for 2-methyl-1,4-naphthoquinone (pH 7.8, 37°C) [Szilagyi 2018]; 0.097 s-1 for 9,10-phenanthrenequinone (pH 7.8, 37°C) [Szilagyi 2018]
kcat in Homo sapiens: 0.163 s-1 for 1,4-Naphthoquinone (pH 7.8, 37°C) [Szilagyi 2018]
kcat/KM in Homo sapiens: 0.062 mM-1 s-1 for Nitrofurantoin (pH 7.8, 37°C) [Szilagyi 2018]; 0.77 mM-1 s-1 for 2-methyl-1,4-naphthoquinone (pH 7.8, 37°C) [Szilagyi 2018]; 1.08 mM-1 s-1 for 2-hydroxyestradiol (pH 7.8, 37°C) [Szilagyi 2018]; 1.67 mM-1 s-1 for 1,4-Naphthoquinone (pH 7.8, 37°C) [Szilagyi 2018]; 16.67 mM-1 s-1 for 9,10-phenanthrenequinone (pH 7.8, 37°C) [Szilagyi 2018]
Specific activity in Homo sapiens: 790 µmol/min/mg [Kitajima 1981]; 96.3 µmol/min/mg (recombinant enzyme) [Shirabe 1989]; 1510 µmol/min/mg (liver microsomal enzyme, ferricyanide as electron acceptor) [Murakami 1989]; 785 µmol/min/mg [Tauber 1985]; 0.00017 mmol ferricyanide reduced/min/10000000 cells, activity in neutrophils [Badwey 1983]; 0.036-0.109 µmol/min/mg (activity in lysates of different cancer cell lines) [Barham 1996a]
Function in Homo sapiens: malfunction (congenital methemoglobinemia due to deficiency of NADH-cytochrome b5 reductase is an autosomal recessive disorder characterized by life long cyanosis) [Arikoglu 2009]; evolution (CyB5R is a member of the NAD(P)H-ferredoxin reductase (FNR) enzyme superfamily, phylogenetic analysis) [Elahian 2012]; malfunction (autosomal cytochrome b5 reductase gene deficiency manifests with the accumulation of oxidized Fe+3 and recessive congenital methemoglobinemia in humans. Diseases related to CyB5R dysfunctions, overviews) [Elahian 2012]; metabolism (2e- transfer from NADH to the enzyme CyB5R, to FAD, followed by reduction of 2 CyB5 and electron transfer to desaturase, CyP450 or methemoglobin) [Elahian 2012]; the soluble CyB5R diffraction map reveals two distinct domains: the N-terminal FAD binding domain (from I34 to R143), which contains a binding site for the FAD prosthetic group, and the NADH domain (residues K173 to F301). These domains are separated by a large interdomain cleft (G144-V172) known as a hinge region. The three anti-parallel beta-sheets in the hinge region keep the two lobes in close proximity with the correct conformational orientation. This orientation appears to be critical for electron transfer from NADH to FAD. The FAD domain consists of six anti-parallel beta-sheets and one alpha-helix with the order 5beta/1alpha/1beta. The NADH domain forms a alpha/beta/aalpha structure consisting of five beta-strands and four alpha-helices [Elahian 2012]; physiological function (cytochrome b5 reductase is involved in the transfer of reducing equivalents from the physiological electron donor, NADH, via an FAD domain to the small molecules of cytochrome b5. It takes part in many oxidation and reduction reactions, such as the reduction of methemoglobin to hemoglobin) [Elahian 2012]; malfunction (recessive congenital methaemoglobinaemia is caused by a deficiency of NADH-cytochrome b5 reductase) [Rawa 2013]; physiological function (enzyme overexpression makes cells more resistant to H2O2 (oxidative stress), 2-deoxyglucose (metabolic stress), rotenone and antimycin A (energetic stress), and lactacystin (proteotoxic stress), but does not protect cells against H2O2 and serum withdrawal. Overexpression of the enzyme induces higher mitochondrial functions such as ATP production rate, oxygen consumption rate, and activities of complexes I and II, without formation of further reactive oxygen species, consistent with lower levels of oxidative/nitrative damage and resistance to apoptotic cell death) [Hyun 2015]

References:
[Kitajima 1981] Kitajima, S.; Yasukochi, Y.; Minakami, S. Purification and properties of human erythrocyte membrane NADH-cytochrome b5 reductase (1981), Arch. Biochem. Biophys., 210, 330-339.
[Rigby 1989] Rigby, J.S.; Bull, P.C.; Ashworth, A.; Shephard, E.A.; Santisteban, I.; Phillips, I.R. Isolation and characterization of genes coding for cytochrome b5 and cytochrome-b5 reductase (1989), Biochem. Soc. Trans., 17, 194-195.
[Palmieri 1990] Palmieri, D.A.; Rangachari, A.; Butterfield, D.A. Effects of domain-specific erythrocyte membrane modulators on acetylcholinesterase and NADH:cytochrome b5 reductase activities (1990), Arch. Biochem. Biophys., 280, 224-228.
[Shirabe 1989] Shirabe, K.; Yubisui, T.; Takeshita, M. Expression of human erythrocyte NADH-cytochrome b5 reductase as an alpha-thrombin-cleavable fused protein in Escherichia coli (1989), Biochim. Biophys. Acta, 1008, 189-192.
[Murakami 1989] Murakami, K.; Yubisui, T.; Takeshita, M.; Miyata, T. The NH2-terminal structures of human and rat liver microsomal NADH-cytochrome b5 reductases (1989), J. Biochem., 105, 312-317.
[Takano 1987] Takano, T.; Ogawa, K.; Sato, M.; Bando, S.; Yubisui, T. Preliminary X-ray data of NADH-cytochrome b5 reductase from human erythrocytes (1987), J. Mol. Biol., 195, 749-750.
[Tauber 1985] Tauber, A.I.; Wright, J.; Higson, F.K.; Edelman, S.A.; Waxman, D.J. Purification and characterization of the human neutrophil NADH-cytochrome b5 reductase (1985), Blood, 66, 673-678.
[Kitajima 1983] Kitajima, S.; Minakami, S. Human NADH-cytochrome b5 reductases: comparison among those of erythrocyte membrane, erythrocyte cytosol, and liver microsomes (1983), J. Biochem., 93, 615-620.
[Badwey 1983] Badwey, J.A.; Tauber, A.I.; Karnovsky, M.L. Properties of NADH-cytochrome-b5 reductase from human neutrophils (1983), Blood, 62, 152-157.
[Yubisui 1980] Yubisui, T.; Takeshita, M. Characterization of the purified NADH-cytochrome b5 reductase of human erythrocytes as a FAD-containing enzyme (1980), J. Biol. Chem., 255, 2454-2456.
[Hultquist 1978] Hultquist, D.E. Methemoglobin reduction system of erythrocytes (1978), Methods Enzymol., 52, 463-473.
[Ortiz de Montellano 1986] Ortiz de Montellano, P.R. Cytochrome P450-Structure, Mechanism and Biochemistry (1986), Cytochrome P450. Structure, Mechanism Biochem. (Ortiz de Montellano, P. R. ed. ) Plenum Press, New York, , .
[Hultquist 1971] Hultquist, D.E.; Passon, P.G. Catalysis of methaemoglobin reduction by erythrocyte cytochrome b5 and cytochrome b5 reductase (1971), Nat. New Biol., 229, 252-254.
[Yubisui 1987] Yubisui, T.; Naitoh, Y.; Zenno, S.; Tamura, M.; Takeshita, M.; Sakaki, Y. Molecular cloning of cDNAs of human liver and placenta NADH-cytochrome b5 reductase (1987), Proc. Natl. Acad. Sci. USA, 84, 3609-3613.
[Fujimoto 1993] Fujimoto, Y.; Shirabe, K.; Nagai, T.; Yubisui, T.; Takeshita, M. Role of Lys-110 of human NADH-cytochrome b5 reductase in NADH binding as probed by site-directed mutagenesis (1993), FEBS Lett., 322, 30-32.
[Mota Vieira 1994] Mota Vieira, L.; Kaplan, J.C.; Kahn, A.; Leroux, A. Heterogeneity of the rat NADH-cytochrome-b5-reductase transcripts resulting from multiple alternative first exons (1994), Eur. J. Biochem., 220, 729-737.
[Barham 1996a] Barham, H.M.; Inglis, R.; Chinje, E.C.; Stratford, I.J. Development and validation of a spectrophotometric assay for measuring the activity of NADH: cytochrome b5 reductase in human tumour cells (1996), Br. J. Cancer, 74, 1188-1193.
[Kawano 1998] Kawano, M.; Shirabe, K.; Nagai, T.; Takeshita, M. Role of carboxyl residues surrounding heme of human cytochrome b5 in the electrostatic interaction with NADH-cytochrome b5 reductase (1998), Biochem. Biophys. Res. Commun., 245, 666-669.
[Bando 2004] Bando, S.; Takano, T.; Yubisui, T.; Shirabe, K.; Takeshita, M.; Nakagawa, A. Structure of human erythrocyte NADH-cytochrome b5 reductase (2004), Acta Crystallogr. Sect. D, 60, 1929-1934.
[Mokashi 2003] Mokashi, V.; Li, L.; Porter, T.D. Cytochrome b5 reductase and cytochrome b5 support the CYP2E1-mediated activation of nitrosamines in a recombinant Ames test (2003), Arch. Biochem. Biophys., 412, 147-152.
[Baker 2005] Baker, M.A.; Krutskikh, A.; Curry, B.J.; Hetherington, L.; Aitken, R.J. Identification of cytochrome-b5 reductase as the enzyme responsible for NADH-dependent lucigenin chemiluminescence in human spermatozoa (2005), Biol. Reprod., 73, 334-42.
[Bello 2003] Bello, R.I.; Alcain, F.J.; Gomez-Diaz, C.; Lopez-Lluch, G.; Navas, P.; Villalba, J.M. Hydrogen peroxide- and cell-density-regulated expression of NADH-cytochrome b5 reductase in HeLa cells (2003), J. Bioenerg. Biomembr., 35, 169-179.
[Kurian 2004] Kurian, J.R.; Bajad, S.U.; Miller, J.L.; Chin, N.A.; Trepanier, L.A. NADH cytochrome b5 reductase and cytochrome b5 catalyze the microsomal reduction of xenobiotic hydroxylamines and amidoximes in humans (2004), J. Pharmacol. Exp. Ther., 311, 1171-1178.
[Percy 2006a] Percy, M.J.; Crowley, L.J.; Boudreaux, J.; Barber, M.J. Expression of a novel P275L variant of NADH:cytochrome b5 reductase gives functional insight into the conserved motif important for pyridine nucleotide binding (2006), Arch. Biochem. Biophys., 447, 59-67.
[Percy 2006b] Percy, M.J.; Crowley, L.J.; Roper, D.; Vulliamy, T.J.; Layton, D.M.; Barber, M.J. Identification and characterization of the novel FAD-binding lobe G75S mutation in cytochrome b(5) reductase: an aid to determine recessive congenital methemoglobinemia status in an infant (2006), Blood Cells Mol. Dis., 36, 81-90.
[Percy 2005] Percy, M.J.; Crowley, L.J.; Davis, C.A.; McMullin, M.F.; Savage, G.; Hughes, J.; McMahon, C.; Quinn, R.J.; Smith, O.; Barber, M.J.; Lappin, T.R. Recessive congenital methaemoglobinaemia: functional characterization of the novel D239G mutation in the NADH-binding lobe of cytochrome b5 reductase (2005), Br. J. Haematol., 129, 847-853.
[Kurian 2006] Kurian, J.R.; Chin, N.A.; Longlais, B.J.; Hayes, K.L.; Trepanier, L.A. Reductive detoxification of arylhydroxylamine carcinogens by human NADH cytochrome b5 reductase and cytochrome b5 (2006), Chem. Res. Toxicol., 19, 1366-1373.
[Saulter 2005] Saulter, J.Y.; Kurian, J.R.; Trepanier, L.A.; Tidwell, R.R.; Bridges, A.S.; Boykin, D.W.; Stephens, C.E.; Anbazhagan, M.; Hall, J.E. Unusual dehydroxylation of antimicrobial amidoxime prodrugs by cytochrome b5 and NADH cytochrome b5 reductase (2005), Drug Metab. Dispos., 33, 1886-1893.
[Kedar 2008] Kedar, P.S.; Warang, P.; Nadkarni, A.H.; Colah, R.B.; Ghosh, K. A novel G143D mutation in the NADH-cytochrome b5 reductase gene in an Indian patient with type I recessive hereditary methemoglobinemia (2008), Blood Cells Mol. Dis., 40, 323-327.
[Fermo 2008] Fermo, E.; Bianchi, P.; Vercellati, C.; Marcello, A.P.; Garatti, M.; Marangoni, O.; Barcellini, W.; Zanella, A. Recessive hereditary methemoglobinemia: two novel mutations in the NADH-cytochrome b5 reductase gene (2008), Blood Cells Mol. Dis., 41, 50-55.
[Percy 2008a] Percy, M.J.; Lappin, T.R. Recessive congenital methaemoglobinaemia: cytochrome b(5) reductase deficiency (2008), Br. J. Haematol., 141, 298-308.
[Percy 2008b] Percy, M.J.; Aslan, D. NADH-cytochrome b5 reductase in a Turkish family with recessive congenital methaemoglobinaemia type I (2008), J. Clin. Pathol., 61, 1122-1123.
[Deng 2010] Deng, B.; Parthasarathy, S.; Wang, W.; Gibney, B.R.; Battaile, K.P.; Lovell, S.; Benson, D.R.; Zhu, H. Study of the individual cytochrome b5 and cytochrome b5 reductase domains of Ncb5or reveals a unique heme pocket and a possible role of the CS domain (2010), J. Biol. Chem., 285, 30181-30191.
[Arikoglu 2009] Arikoglu, T.; Yarali, N.; Kara, A.; Bay, A.; Bozkaya, I.O.; Tunc, B.; Percy, M.J. A novel L218P mutation in NADH-cytochrome b5 reductase associated with type I recessive congenital methemoglobinemia (2009), Pediatr. Hematol. Oncol., 26, 381-385.
[Elahian 2012] Elahian, F.; Sepehrizadeh, Z.; Moghimi, B.; Mirzaei, S.A. Human cytochrome b5 reductase: structure, function, and potential applications (2012), Crit. Rev. Biotechnol., 2012, 1-11.
[Rawa 2013] Rawa, K.; Chelmecka-Hanusiewicz, L.; Plochocka, D.; Pawinska-Wasikowska, K.; Balwierz, W.; Burzynska, B. Characterization of a novel mutation in the NADH-cytochrome b5 reductase gene responsible for rare hereditary methaemoglobinaemia type I (2013), Acta Haematol., 130, 122-125 .
[Hyun 2015] Hyun, D.; Lee, G. Cytochrome b5 reductase, a plasma membrane redox enzyme, protects neuronal cells against metabolic and oxidative stress through maintaining redox state and bioenergetics (2015), Age (Dordr), 37, 122 .
[Amdahl 2017] Amdahl, M.B.; Sparacino-Watkins, C.E.; Corti, P.; Gladwin, M.T.; Tejero, J. Efficient reduction of vertebrate cytoglobins by the cytochrome b5/cytochrome b5 reductase/NADH system (2017), Biochemistry, 56, 3993-4004 .
[Ming 2015] Ming, H.; Lan, Y.; He, F.; Xiao, X.; Zhou, X.; Zhang, Z.; Li, P.; Huang, G. Cytochrome b5 reductase 2 suppresses tumor formation in nasopharyngeal carcinoma by attenuating angiogenesis (2015), Chin. J. Cancer, 34, 459-467 .
[Elahian 2014] Elahian, F.; Sepehrizadeh, Z.; Moghimi, B.; Mirzaei, S. Human cytochrome b5 reductase Structure, function, and potential applications (2014), Crit. Rev. Biotechnol., 34, 134-143 .
[Plitzko 2016] Plitzko, B.; Havemeyer, A.; Bork, B.; Bittner, F.; Mendel, R.; Clement, B. Defining the role of the NADH-cytochrome-b5 reductase 3 in the mitochondrial amidoxime reducing component enzyme system (2016), Drug Metab. Dispos., 44, 1617-1621 .
[Zambo 2016] Zambo, V.; Toth, M.; Schlachter, K.; Szelenyi, P.; Sarnyai, F.; Lotz, G.; Csala, M.; Kereszturi, E. Cytosolic localization of NADH cytochrome b5 oxidoreductase (Ncb5or) (2016), FEBS Lett., 590, 661-671 .
[Rahaman 2015] Rahaman, M.M.; Reinders, F.G.; Koes, D.; Nguyen, A.T.; Mutchler, S.M.; Sparacino-Watkins, C.; Alvarez, R.A.; Miller, M.P.; Cheng, D.; Chen, B.B.; Jackson, E.K.; Camacho, C.J.; Straub, A.C. Structure guided chemical modifications of propylthiouracil reveal novel small molecule inhibitors of cytochrome b5 reductase 3 that increase nitric oxide bioavailability (2015), J. Biol. Chem., 290, 16861-16872 .
[Lund 2015] Lund, R.R.; Leth-Larsen, R.; Caterino, T.D.; Terp, M.G.; Nissen, J.; Laenkholm, A.V.; Jensen, O.N.; Ditzel, H.J. NADH-cytochrome b5 reductase 3 promotes colonization and metastasis formation and is a prognostic marker of disease-free and overall survival in estrogen receptor-negative breast cancer (2015), Mol. Cell. Proteomics, 14, 2988-2999 .
[Xiao 2014] Xiao, X.; Zhao, W.; Tian, F.; Zhou, X.; Zhang, J.; Huang, T.; Hou, B.; Du, C.; Wang, S.; Mo, Y.; Yu, N.; Zhou, S.; You, J.; Zhang, Z.; Huang, G.; Zeng, X. Cytochrome b5 reductase 2 is a novel candidate tumor suppressor gene frequently inactivated by promoter hypermethylation in human nasopharyngeal carcinoma (2014), Tumour Biol., 35, 3755-3763 .
[Benson 2019] Benson, D.; Lovell, S.; Mehzabeen, N.; Galeva, N.; Cooper, A.; Gao, P.; Battaile, K.; Zhu, H. Crystal structures of the naturally fused CS and cytochrome b5 reductase (b5R) domains of Ncb5or reveal an expanded CS fold, extensive CS-b5R interactions and productive binding of the NAD(P)+ nicotinamide ring (2019), Acta Crystallogr. Sect. D, 75, 628-638 .
[Samhan-Arias 2018] Samhan-Arias, A.K.; Fortalezas, S.; Cordas, C.M.; Moura, I.; Moura, J.J.G.; Gutierrez-Merino, C. Cytochrome b5 reductase is the component from neuronal synaptic plasma membrane vesicles that generates superoxide anion upon stimulation by cytochrome c (2018), Redox Biol., 15, 109-114 .
[Szilagyi 2018] Szilagyi, J.T.; Fussell, K.C.; Wang, Y.; Jan, Y.H.; Mishin, V.; Richardson, J.R.; Heck, D.E.; Yang, S.; Aleksunes, L.M.; Laskin, D.L.; Laskin, J.D. Quinone and nitrofurantoin redox cycling by recombinant cytochrome b5 reductase (2018), Toxicol. Appl. Pharmacol., 359, 102-107 .